Organism: Homo sapiens

Regulation collected from pathway and interaction resources:
1. CHD1 (ATP-dependent chromatin remodeler CHD1) activates [this complex] [SIGNOR; PMID 18042460]

Intercellular roles and location: intracellular

Target: SF3A1+SF3A2+SF3A3
Identifier: complex of Q12874_Q15428_Q15459